# glutamine---fructose-6-phosphate transaminase (isomerizing)
KEGG ortholog K00820
Symbol: glmS, GFPT
EC: 2.6.1.16

[Reactions catalysed]
  L-Glutamine + D-Fructose 6-phosphate <=> L-Glutamate + D-Glucosamine 6-phosphate (R00768)

[Pathways]
  Alanine, aspartate and glutamate metabolism (map00250)
  Amino sugar and nucleotide sugar metabolism (map00520)
  Metabolic pathways (map01100)
  Biosynthesis of nucleotide sugars (map01250)
  Insulin resistance (map04931)
  Diabetic cardiomyopathy (map05415)

[Modules]
  UDP-GlcNAc biosynthesis, eukaryotes, Fru-6P => UDP-GlcNAc (M00892)
  UDP-GlcNAc biosynthesis, prokaryotes, Fru-6P => UDP-GlcNAc (M00909)
  UDP-MurNAc biosynthesis, Fru-6P => UDP-MurNAc (M00995)
  UDP-GalNAc biosynthesis, Fru-6P => UDP-GalNAc (M01002)

[Diseases]
  Congenital myasthenic syndrome (H00770)

[Functional classification]
  KEGG Orthology (KO) > Brite Hierarchies > Protein families: metabolism > Peptidases and inhibitors
  Enzymes > 2. Transferases > 2.6  Transferring nitrogenous groups > 2.6.1  Transaminases > 2.6.1.16  glutamine---fructose-6-phosphate transaminase (isomerizing)
  Peptidases and inhibitors > Cysteine peptidases > Family C44

[Genes in model organisms]
  Homo sapiens (human): GFPT1, GFPT2
  Mus musculus (house mouse): Gfpt1, Gfpt2
  Drosophila melanogaster (fruit fly): Gfat1, Gfat2
  Caenorhabditis elegans (nematode): gfat-1, gfat-2
  Saccharomyces cerevisiae (budding yeast): GFA1, YMR084W
  Arabidopsis thaliana (thale cress): GFAT
  Escherichia coli K-12 MG1655: glmS
  Bacillus subtilis subsp. subtilis 168: glmS, ybcM
  Rattus norvegicus (rat): Gfpt1, Gfpt2
  Danio rerio (zebrafish): gfpt1, gfpt2
  Schizosaccharomyces pombe (fission yeast): gfa1
  Oryza sativa japonica (Japanese rice): 4349694, 4351413
  Mycobacterium tuberculosis H37Rv: glmS
  Pseudomonas aeruginosa PAO1: PA3759, glmS
  Synechocystis sp. PCC 6803: glmS

[Cross-references]
  COG: COG0449
  GO: 0004360

[References]
  McKnight GL et al. Molecular cloning, cDNA sequence, and bacterial expression of human glutamine:fructose-6-phosphate amidotransferase. J Biol Chem 267:25208-12 (1992) PMID:1460020
  Oki T et al. cDNA cloning and mapping of a novel subtype of glutamine:fructose-6-phosphate amidotransferase (GFAT2) in human and mouse. Genomics 57:227-34 (1999) doi:10.1006/geno.1999.5785
  Teplyakov A et al. The mechanism of sugar phosphate isomerization by glucosamine 6-phosphate synthase. Protein Sci 8:596-602 (1999) doi:10.1110/ps.8.3.596
